Organism: Escherichia coli K-12 MG1655
General function: self proteolysis
Specific function: Rhs elements have a nonessential function. They may play an important role in the natural ecology of the cell.

Gene Ontology:
Function: self proteolysis

Protein: Protein RhsC (rhsC, b0700, UniProt P16918)